TPM2 (tropomyosin 2 (beta))
Signalling relations curated in SPIKE. Organism: Homo sapiens.

Member of: Tropomyosins (family)
Interacts with: SKIL (Y2H) [PMID 15231748]; MCC (Y2H) [PMID 17145710]; GRB2 (Y2H) [PMID 17145710]; PDLIM7 (IP) [PMID 16713569]; EPB41 (Y2H) [PMID 17145710, 17353931]